Methionine Metabolism in Plasmodium falciparum 3D7
Subsystem of iAM_Pf480, a genome-scale metabolic model of Plasmodium falciparum 3D7. It holds 3 reactions and 3 genes.
The model file names no subsystems; reactions are grouped by the subsystem or pathway that their identifiers have in BiGG, VMH, KEGG or MetaCyc, so a group may be only a fragment of its pathway.

reaction | equation | compartment | EC | gene rule | PMID
Adenosylhomocysteinase | S-Adenosyl-L-homocysteine + H2O → Adenosine + L-Homocysteine | cytosol | 3.3.1.1 | SAHH | -
Homocysteine S-methyltransferase | S-Adenosyl-L-methionine + L-Homocysteine → S-Adenosyl-L-homocysteine + H+ + L-Methionine | cytosol | 2.1.1.10 | PF3D7_1233700 | -
Methionine adenosyltransferase | ATP + H2O + L-Methionine → S-Adenosyl-L-methionine + Phosphate + Diphosphate | cytosol | 2.5.1.6 | SAMS | -